14-phenylpropoxymetopon
Cavia, Comparative Toxicogenomics Database, MeSH C478565

14-phenylpropoxymetopon binds to protein:
- OPRK1 (PMID 21235243)
